Organism: Homo sapiens

Complexes listed under this subunit:
1. [this subunit] x2 [PDB; PDB:7y39]

Subunit: ZFAND1